Organism: Escherichia coli K-12
Assembly: DnaA is an oligomer but probably forms heterodimers with rL2.

Components:
- dnaA (Chromosomal replication initiator protein DnaA, UniProt P03004)
- rplB (Large ribosomal subunit protein uL2, UniProt P60422)

Evidence: physical interaction evidence used in manual assertion (ECO:0000353); intact:EBI-6552976

Complex: DnaA-L2 DNA replication initiation inhibitory complex
Complex Portal accession: CPX-1944
Also called: DnaA ribosomal protein L2 complex; DnaA-L2 complex; DnaA-rL2; DnaA-rL2 complex

Contributes to the regulation of replication initiation preventing multiple replication origins during one replication cycle: L2 interacts with the N-terminal domain of DnaA destabilizing dnaA oligomers at the replication origin (oriC) and thus inhibits DNA-dependent duplex unwinding element unwinding.

Gene Ontology: negative regulation of DNA-dependent DNA replication initiation (GO:0032297); DNA replication origin binding (GO:0003688); DnaA-L2 complex (GO:1990082)